Pyridoxine 5'-phosphate biosynthesis in Rhodopseudomonas palustris (strain BisB18)

Class: Cofactor biosynthesis

Sub-pathway: pyridoxine 5'-phosphate from D-erythrose 4-phosphate
Step 5 of 5: Pyridoxine 5'-phosphate synthase, gene pdxJ (RPC_2637), UniProt Q214J9, EC 2.6.99.2
  3-amino-2-oxopropyl phosphate + 1-deoxy-D-xylulose 5-phosphate = pyridoxine 5'-phosphate + phosphate + 2 H2O + H(+) [RHEA:15265]
  Location: Cytoplasm
  Evidence for the pathway: by sequence model
